RHEA:15969: methylarsonate reductase

Enzyme classification: EC 1.20.4.2, methylarsonate reductase
Equation: methylarsonate + 2 glutathione + H(+) = methylarsonous acid + glutathione disulfide + H2O
Left side:
- methylarsonate [methylarsonate(1−)]: CHEBI:33409; formula CH4AsO3, charge -1; SMILES C[As](=O)([O-])O
- H(+) [hydron]: CHEBI:15378; formula H, charge 1; SMILES [H+]
- 2 x glutathione [glutathionate(1−)]: CHEBI:57925; formula C10H16N3O6S, charge -1; SMILES [NH3+][C@@H](CCC(=O)N[C@@H](CS)C(=O)NCC(=O)[O-])C(=O)[O-]
Right side:
- methylarsonous acid: CHEBI:17826; formula CH5AsO2, charge 0; SMILES C[As](O)O
- glutathione disulfide [glutathione disulfide(2−)]: CHEBI:58297; formula C20H30N6O12S2, charge -2; SMILES [NH3+][C@@H](CCC(=O)N[C@@H](CSSC[C@H](NC(=O)CC[C@H]([NH3+])C(=O)[O-])C(=O)NCC(=O)[O-])C(=O)NCC(=O)[O-])C(=O)[O-]
- H2O [water]: CHEBI:15377; formula H2O, charge 0; SMILES O
Reaction SMILES (left to right): C[As](=O)([O-])O.[NH3+][C@@H](CCC(=O)N[C@@H](CS)C(=O)NCC(=O)[O-])C(=O)[O-].[NH3+][C@@H](CCC(=O)N[C@@H](CS)C(=O)NCC(=O)[O-])C(=O)[O-].[H+]>>C[As](O)O.[NH3+][C@@H](CCC(=O)N[C@@H](CSSC[C@H](NC(=O)CC[C@H]([NH3+])C(=O)[O-])C(=O)NCC(=O)[O-])C(=O)NCC(=O)[O-])C(=O)[O-].[H]O[H]
Status: approved, chemically balanced.
Gene Ontology function: GO:0050610 methylarsonate reductase activity
Cross-references: MetaCyc 1.20.4.2-RXN; Reactome R-HSA-5696230.2; KEGG R05748

Enzymes curated in Swiss-Prot (11 proteins, 7 organisms):
- Caenorhabditis elegans: gsto-2, Probable glutathione transferase omega-2 (P34277); gsto-1, Glutathione transferase omega-1 (P34345; experimental; PMID:17901115)
- Homo sapiens (Human): GSTO1, Glutathione S-transferase omega-1 (P78417; experimental; PMID:11511179); GSTO2, Glutathione S-transferase omega-2 (Q9H4Y5; experimental; PMID:15970797)
- Aplysia californica (California sea hare): Probable glutathione transferase (P81124)
- Caenorhabditis briggsae: gsto-2, Probable glutathione transferase omega-2 (A8XT16)
- Mus musculus (Mouse): Gsto1, Glutathione S-transferase omega-1 (O09131; by similarity); Gsto2, Glutathione S-transferase omega-2 (Q8K2Q2; by similarity)
- Rattus norvegicus (Rat): Gsto2, Glutathione S-transferase omega-2 (Q6AXV9; by similarity); Gsto1, Glutathione S-transferase omega-1 (Q9Z339; by similarity)
- Sus scrofa (Pig): GSTO1, Glutathione S-transferase omega-1 (Q9N1F5; by similarity)

Literature: PMID:10783391, PMID:11511179, PMID:17901115
